1-deoxy-D-xylulose 5-phosphate biosynthesis in Cellvibrio japonicus (strain Ueda107) (Pseudomonas fluorescens subsp. cellulosa)

Class: Metabolic intermediate biosynthesis

Sub-pathway: 1-deoxy-D-xylulose 5-phosphate from D-glyceraldehyde 3-phosphate and pyruvate
Step 1 of 1: 1-deoxy-D-xylulose-5-phosphate synthase, gene dxs (CJA_3336), UniProt B3PF22, EC 2.2.1.7
  D-glyceraldehyde 3-phosphate + pyruvate + H(+) = 1-deoxy-D-xylulose 5-phosphate + CO2 [RHEA:12605]
  Cofactors: Mg(2+), thiamine diphosphate
  Evidence for the pathway: by sequence model
